Enzyme class EC 3.3.2.-: Hydrolases > Acting on ether bonds > Ether hydrolases

Members:

- EC 3.3.2.1: isochorismatase. isochorismate + H2O = (2S,3S)-2,3-dihydroxy-2,3-dihydrobenzoate + pyruvate
- EC 3.3.2.2: lysoplasmalogenase. (1) a 1-O-(1Z-alkenyl)-sn-glycero-3-phosphocholine + H2O = a 2,3-saturated aldehyde + sn-glycerol 3-phosphocholine. (2) a 1-O-(1Z-alkenyl)-sn-glycero-3-phosphoethanolamine + H2O = a 2,3-saturated aldehyde + sn-glycero-3-phosphoethanolamine
- EC 3.3.2.3: Transferred entry: 3.3.2.9 (microsomal epoxide hydrolase) and 3.3.2.10 (soluble epoxide hydrolase)
- EC 3.3.2.4: trans-epoxysuccinate hydrolase. trans-2,3-epoxysuccinate + H2O = (2R,3S)-tartrate
- EC 3.3.2.5: Transferred entry: 3.3.2.2 (lysoplasmalogenase)
- EC 3.3.2.6: leukotriene-A4 hydrolase. leukotriene A4 + H2O = leukotriene B4
- EC 3.3.2.7: hepoxilin-epoxide hydrolase. (5Z,9E,14Z)-(8xi,11R,12S)-11,12-epoxy-8-hydroxyicosa-5,9,14-trienoate + H2O = (5Z,9E,14Z)-(8xi,11xi,12S)-8,11,12-trihydroxyicosa-5,9,14-trienoate
- EC 3.3.2.8: limonene-1,2-epoxide hydrolase. limonene 1,2-epoxide + H2O = limonene-1,2-diol
- EC 3.3.2.9: microsomal epoxide hydrolase. (1) cis-stilbene oxide + H2O = (1R,2R)-hydrobenzoin. (2) 1-(4-methoxyphenyl)-N-methyl-N-[(3-methyloxetan-3-yl)methyl]methanamine + H2O = 2-{[(4-methoxybenzyl)(methyl)amino]methyl}-2-methylpropane-1,3-diol
- EC 3.3.2.10: soluble epoxide hydrolase. an epoxide + H2O = an ethanediol
- EC 3.3.2.11: cholesterol-5,6-oxide hydrolase. (1) 5,6alpha-epoxy-5alpha-cholestan-3beta-ol + H2O = 5alpha-cholestane-3beta,5,6beta-triol. (2) 5,6beta-epoxy-5beta-cholestan-3beta-ol + H2O = 5alpha-cholestane-3beta,5,6beta-triol
- EC 3.3.2.12: oxepin-CoA hydrolase. 2-oxepin-2(3H)-ylideneacetyl-CoA + H2O = 3-oxo-5,6-dehydrosuberyl-CoA semialdehyde
- EC 3.3.2.13: chorismatase. chorismate + H2O = (3R,4R)-3,4-dihydroxy-3,4-dihydrobenzoate + pyruvate
- EC 3.3.2.14: 2,4-dinitroanisole O-demethylase. 2,4-dinitroanisole + H2O = 2,4-dinitrophenol + methanol + H(+)
- EC 3.3.2.15: trans-2,3-dihydro-3-hydroxyanthranilic acid synthase. (2S)-2-amino-4-deoxychorismate + H2O = (5S,6S)-6-amino-5-hydroxycyclohexa-1,3-diene-1-carboxyate + pyruvate
